IMP(2-) (Homo sapiens): relations recorded in HumanCyc
Pathway Commons derived these pairs by rule from the database's reactions. Any PMIDs belong to those reactions, and may not test the pair.

IMP(2-) is produced from ITP(4-) [PMID 11278832, 20081199]; N(6)-methyl-AMP(2-) [PMID 21755941, 32144205]; adenosine 5'-monophosphate(2-) [PMID 1429593, 9857047].
IMP(2-) is used to produce guanosine 5'-monophosphate(2-) [PMID 12009299, 12669231]; inosine [PMID 1383219, 1637327, 2129526, 2157703, 2159925, 2344353 and 12 more].
IMP(2-) reacts with ammonium [PMID 12009299, 12669231].